Tricarboxylic acid cycle in Bradyrhizobium sp. (strain ORS 278)

Class: Carbohydrate metabolism

Sub-pathway: succinate from succinyl-CoA (ligase route)
Step 1 of 1: Succinate--CoA ligase [ADP-forming] subunit beta, gene sucC (BRADO0404), UniProt A4YKC6, EC 6.2.1.5
  succinyl-CoA + ADP + phosphate => succinate + ATP + CoA [RHEA:17661]
  succinyl-CoA + GDP + phosphate => GTP + succinate + CoA [RHEA:22120]
  Cofactors: Mg(2+)
  Evidence for the pathway: by sequence model
